MNXR206711: reaction in the MetaNetX namespace

Reaction: n-Pentyl + 13-oxo-9Z,11E-tridecadienoate = 13-oxy radical-octadecadienoate
Mass and charge balanced.
Compounds:
- n-Pentyl (MNXM1372746; hmdb:HMDB0256294), C5H11, charge 0, SMILES [CH2]CCCC
- 13-oxo-9Z,11E-tridecadienoate (MNXM1560411; vmhM:CE5920), C13H19O3, charge -1, SMILES O=CC=CC=CCCCCCCCC(=O)[O-]
- 13-oxy radical-octadecadienoate (MNXM1372794; vmhM:CE5526), C18H30O3, charge -1, SMILES CCCCC[C@@H]1O[C]1C/C=C\CCCCCCCC(=O)[O-]

The same reaction in each source database:
- VMH RE3414C: 13-oxy radical-octadecadienoate => pentyl radical + 13-oxo-9Z,11E-tridecadienoate
